Decrease, Adenosine triphosphate pool leads to Decrease, Cell growth
Key event relationship 3603, AOP-Wiki
Upstream event: Decrease, Adenosine triphosphate pool
Downstream event: Decrease, Cell growth

Part of:
- Excessive reactive oxygen species leading to growth inhibition via fatty acid oxidation and reduced cell growth (AOP 600)